Reaction: 1,2-Diacyl-sn-glycerol (1-hexadecanoyl,2-(11Z)-octadecenoyl, 16:0/18:1(11Z)) + octadecanoate = Triacylglycerol (16:0/18:1(11Z)/18:0) + H2O
Not balanced or not checked.

The same reaction in each source database:
- BiGG: H+ + Octadecanoate (n-C18:0) + 1,2-Diacyl-sn-glycerol (1-hexadecanoyl,2-(11Z)-octadecenoyl, 16:0/18:1(11Z)) = H2O H2O + Triacylglycerol (16:0/18:1(11Z)/18:0)

Names: Triacylglycerol acylhydrolase (16:0/18:1(11Z)/18:0)

Source identifiers: BiGG TAGAH16018111Z180
MetaNetX MNXR104666
